mt-Co3 (MGI:MGI:102502)
Organism: Mus musculus
Type: Gene Ontology causal activity model

Other statements:
- mt-Co3 (located in mitochondrion) [PMID 18614015]